Reaction: L-lysine (MNXM1364268) + acetate (MNXM26) = N(6)-acetyl-L-lysine (MNXM1574) + H2O (WATER)
Mass and charge balanced.
Compounds:
- L-lysine (MNXM1364268; chebi:32551), C6H15N2O2, charge 1, SMILES [NH3+]CCCC[C@H]([NH3+])C(=O)[O-]
- acetate (MNXM26; chebi:30089), C2H3O2, charge -1, SMILES CC(=O)[O-]
- N(6)-acetyl-L-lysine (MNXM1574; chebi:58260), C8H16N2O3, charge 0, SMILES CC(=O)NCCCC[C@H]([NH3+])C(=O)[O-]
- H2O (WATER; mnx:WATER), H2O, charge 0, SMILES [H]O[H]

The same reaction in each source database:
- KEGG: N6-Acetyl-L-lysine + H2O <=> Acetate + L-Lysine
- ModelSEED: H2O + N6-Acetyl-L-lysine = Acetate + L-Lysine

Names: N6-acetyl-L-lysine amidohydrolase; R00458; acyl-lysine deacylase
EC numbers: 3.5.1.17 (acyl-lysine deacylase)
Source identifiers: KEGG R00458, ModelSEED rxn00318
MetaNetX MNXR106541
